slc39a13 (ZFIN:ZDB-GENE-030616-17)
GO-CAM causal activity model. Organism: Danio rerio.

Annotated activities:
- slc39a13 acts causally upstream of or within zinc ion transport [sequence similarity: PMID 16500426]
- slc39a13 has zinc ion transmembrane transporter activity [sequence similarity: PMID 16500426]